ATP1A1 (ATPase, Na+/K+ transporting, alpha 1 polypeptide)
Signalling relations curated in SPIKE. Organism: Homo sapiens.

- Upstream: MYC activates (+) ATP1A1 by transcription regulation. MYC putative target genes [Zeller 2006, PMID 17093053]
- Interacts with: SNX6 (IP) [PMID 16730713]; TPT1 (IP) [PMID 16730713]; TNFRSF1B (Y2H) [PMID 14743216, 17145710]; TNFRSF1A (Y2H) [PMID 14743216, 17145710]; EZH2 (IP) [PMID 16169070]; NDRG1 (Y2H) [PMID 17145710]; EGFR (Y2H) [PMID 17145710]; TRADD (Y2H) [PMID 14743216, 17145710]; CFL1 (IP) [PMID 16713569]